MNXR118475: S-methyl-5-thio-D-ribulose 1-phosphate 1,3-isomerase

Reaction: S-methyl-1-thio-D-xylulose 5-phosphate (MNXM114435) = 5-(methylsulfanyl)-D-ribulose 1-phosphate (MNXM737603)
Mass and charge balanced.
Compounds:
- S-methyl-1-thio-D-xylulose 5-phosphate (MNXM114435; chebi:141466), C6H11O7PS, charge -2, SMILES CSCC(=O)[C@@H](O)[C@H](O)COP(=O)([O-])[O-]
- 5-(methylsulfanyl)-D-ribulose 1-phosphate (MNXM737603; chebi:58548), C6H11O7PS, charge -2, SMILES CSC[C@@H](O)[C@@H](O)C(=O)COP(=O)([O-])[O-]
EC numbers: 5.3.3.-; 5.3.3.23 (S-methyl-5-thioribulose 1-phosphate isomerase)

The same reaction in each source database:
- KEGG R12718 (S-methyl-5-thio-D-ribulose 1-phosphate 1,3-isomerase): S-Methyl-5-thio-D-ribulose 1-phosphate <=> S-Methyl-1-thio-D-xylulose 5-phosphate
- MetaCyc RXN-14006: S-methyl-5-thio-D-ribulose 1-phosphate => S-methyl-1-thio-D-xylulose 5-phosphate
- Rhea 57100: 5-(methylsulfanyl)-D-ribulose 1-phosphate = S-methyl-1-thio-D-xylulose 5-phosphate
- ModelSEED rxn40719: methylthioribulose-1-phosphate = 1-(methylsulfanyl)xylulose 5-phosphate
